Causal activity model. Organism: Mus musculus.

1. activity of Abcg2 [PMID 15126373]
   is causally upstream of or within step 2 (xenobiotic transport) [PMID 15126373]
2. xenobiotic transport
   occurs in: brain blood vessel [PMID 15126373]
3. activity of Abcb1a [PMID 15126373]
   is causally upstream of or within step 4 (xenobiotic transport) [PMID 15126373]
4. xenobiotic transport
   occurs in: brain blood vessel [PMID 15126373]
5. transporter activity, enabled by Abcg2 [PMID 15126373]

Gene products: Abcb1a, Abcg2

Model: Abcg2, Abcb1a mouse PMID:15126373